A biochemical reaction

## Equation
(2R)-Ethylmalonyl-CoA <=> (2S)-Methylsuccinyl-CoA

## Compounds
(2S)-Methylsuccinyl-CoA (C18324, C26H42N7O19P3S)
(2R)-Ethylmalonyl-CoA (C20238, C26H42N7O19P3S)

## Substrate-product pairs
(2S)-Methylsuccinyl-CoA / (2R)-Ethylmalonyl-CoA (RC02835)

## Pathways
Glyoxylate and dicarboxylate metabolism (map00630)
Metabolic pathways (map01100)
Microbial metabolism in diverse environments (map01120)
Carbon metabolism (map01200)

## Modules
Ethylmalonyl pathway (M00373)

Name of this reaction: (2R)-ethylmalonyl-CoA CoA-carbonylmutase
KEGG reaction R09292

## Enzymes
ethylmalonyl-CoA mutase (EC 5.4.99.63)

## Orthologs
ethylmalonyl-CoA mutase (ecm, K14447)

## Comment
(2R)-ethylmalonyl-CoA mutase

## Cross-references
RHEA: 45579
